Caption: Cy-3-glu binds directly to the LBD of ERα36 and then inhibits its downstream EGFR/AKT signaling and promotes EGFR degradation through the proteasome system, which in turn drives TNBC cells apoptosis, independent of the mitochondrial intrinsic pathway.
Paper: Cyanidin-3-o-glucoside directly binds to ERα36 and inhibits EGFR-positive triple-negative breast cancer. Li Wang, et al. Oncotarget. 2016 Oct 18;7(42):68864-68882. PMC5356596, F9
Pathway figure: Cyanidin-3-o-glucoside directly binds to ERA36 and inhibits EGFR-positive triple-negative breast cancer
